# LexA regulon

Organism: Haemophilus influenzae Rd KW20
Source: CollecTF

Repressed targets (5):
- HI0749: site CTGTGTTTAAAAACAG at NC_000907.1:810057-810072, Consensus search, qRT-PCR [RNA], PMID 16079351
- HI0600: site CTGTACATCAATACAG at NC_000907.1:622599-622614, Consensus search, qRT-PCR [RNA], PMID 16079351; site CTGTACATCAATACAG at NC_000907.1:622599-622614, Consensus search, Northern blot, PMID 16079351; site CTGTACATCAATACAG at NC_000907.1:622599-622614, Beta-gal reporter assay, Consensus search, Primer Extension assay, PMID 8226674
- HI0070: site CTGTAAATTAAGTCAG at NC_000907.1:77796-77811, Consensus search, qRT-PCR [RNA], PMID 16079351
- HI1546: site CTGTATGAAATATCAG at NC_000907.1:1617267-1617282, Consensus search, qRT-PCR [RNA], PMID 16079351
- HI0313: site CTGGATGTTCGTCCAG at NC_000907.1:345730-345745, Consensus search, Northern blot, PMID 16079351

Regulator gene: P44858
